Causal activity model. Organism: Saccharomyces cerevisiae S288C.

Other statements:
- LPX2 (located in peroxisome) [PMID 36164978]

Gene products: LPX2

Model: enabled by LPX2 Scer